cytidine
Type: small molecule
Organism: Homo sapiens
Identifier: CHEBI:17562

Curated causal relations that act on it:
uridine (small molecule) up-regulates the quantity of cytidine (small molecule) as its precursor.
  Evidence (PMID 24183806; Homo sapiens): Cytidine deaminase (CDA, cytidine/2′-deoxycytidine aminohydrolase; EC 3.5.4.5, gene map locus 1p36.2-p35) is an enzyme of the pyrimidine salvage pathways, which catalyzes the formation of uridine and 2′-deoxyuridine by hydrolytic deamination of cytidine and 2′deoxycytidine, respectively.

CDA (Cytidine deaminase) down-regulates the quantity of cytidine (small molecule) by chemical modification.
  Evidence (PMID 24183806; Homo sapiens): Cytidine deaminase (CDA, cytidine/2′-deoxycytidine aminohydrolase; EC 3.5.4.5, gene map locus 1p36.2-p35) is an enzyme of the pyrimidine salvage pathways, which catalyzes the formation of uridine and 2′-deoxyuridine by hydrolytic deamination of cytidine and 2′deoxycytidine, respectively.

DCK (Deoxycytidine kinase) down-regulates the quantity of cytidine (small molecule) by chemical modification.
  Evidence (PMID 20637175; Homo sapiens): Human deoxycytidine kinase (dCK4; EC 2.7.1.74) catalyzes the phosphorylation of 2′-deoxycytidine (dCyd), 2′-deoxyadenosine and 2′-deoxyguanosine to their corresponding monophosphate forms, using ATP or UTP as phosphoryl donors. This reaction is the first and rate-limiting step of the deoxyribonucleoside salvage pathway, which provides deoxynucleoside triphosphates for DNA replication and repair as an alternative to de novo nucleotide synthesis

UCK1 (Uridine-cytidine kinase 1) down-regulates the quantity of cytidine (small molecule) by chemical modification.
  Evidence (PMID 27239701; Homo sapiens): Uridine-cytidine kinase (UCK) is a pyrimidine ribonucleoside kinase that catalyses the first step of the pyrimidine salvage pathway, the phosphorylation of uridine and cytidine to UMP and CMP, respectively.

UCK2 (Uridine-cytidine kinase 2) down-regulates the quantity of cytidine (small molecule) by chemical modification.
  Evidence (PMID 27239701; Homo sapiens): Uridine-cytidine kinase (UCK) is a pyrimidine ribonucleoside kinase that catalyses the first step of the pyrimidine salvage pathway, the phosphorylation of uridine and cytidine to UMP and CMP, respectively.

UCKL1 (Uridine-cytidine kinase-like 1) down-regulates the quantity of cytidine (small molecule) by chemical modification.
  Evidence (PMID 35583288; Homo sapiens): Uridine-cytidine kinase like-1 (UCKL-1) is a largely uncharacterized protein with high sequence similarity to other uridine-cytidine kinases (UCKs). UCKs play an important role in the pyrimidine salvage pathway, catalyzing the phosphorylation of uridine and cytidine to UMP and CMP, respectively.